9(S)-HODE (cpd10464) in ModelSEED biochemistry

formula C18H31O3, charge -1, mass 295.0; SMILES CCCCC/C=C\C=C\[C@@H](O)CCCCCCCC(=O)[O-]; InChIKey NPDSHTNEKLQQIJ-UINYOVNOSA-M

Synonyms: (10E,12Z)-(9S)-9-Hydroxyoctadeca-10,12-dienoic acid; (9S)-Hydroxyoctadecadienoic acid; (9S)-hydroxy(10E,12Z)-octadecadienoate; (9S,10E,12Z)-9-hydroxyoctadeca-10,12-dienoate; 9(S)-hydroxy-(10E,12Z)-octadecadienoate

KEGG C14767; MetaCyc CPD-24622

Consumed in:
- H2O + 9(S)-HODE => 2 GSH + 9(S)-HPOD (rxn57141)
- 9(S)-HODE + Acceptor <=> 9-KODE + Donor-H2 (rxn58988)